slc4a4a (ZFIN:ZDB-GENE-060526-274)
GO-CAM causal activity model. Organism: Danio rerio.

Annotated activities:
- slc4a4a has sodium:bicarbonate symporter activity [direct assay: PMID 19625604]